# TPP regulon

Organism: Streptococcus equi subsp. zooepidemicus MGCS10565
Source: RegPrecise 3
Regulator type: RNA regulatory element
Size: 1 genes in 1 operons
Method: comparative genomics reconstruction; positions are relative to the first gene's start codon

Regulated operons:
- thiT. Element: AATTATCACAAAGGA... at -144 (score 71.9). Genes: thiT (Sez_0708): Substrate-specific component ThiT of thiamin ECF transporter.

Biological process: Thiamine biosynthesis
Effector: Thiamine pyrophosphate
Regulator family: RF00059
Regulog: TPP - Streptococcaceae
